pristanoyl-CoA (Homo sapiens): relations recorded in Recon X
These relations were computed from reaction records, so a cited paper may support only one of the underlying steps.

pristanoyl-CoA is produced from coenzyme A(4-) [PMID 10198260, 11591435]; pristanic acid [PMID 10198260, 11591435].
pristanoyl-CoA is used to produce acetyl-CoA(4-) [PMID 1679347, 7487879, 8188243, 11591435, 12814641, 15599942]; coenzyme A(4-) [PMID 10944470]; hydrogen peroxide [PMID 1679347, 7487879, 8188243, 11591435, 12814641, 15599942]; pristanic acid [PMID 10944470]; propionyl-CoA(4-) [PMID 1679347, 7487879, 8188243, 11591435, 12814641, 15599942].
pristanoyl-CoA reacts with coenzyme A(4-) [PMID 1679347, 7487879, 8188243, 11591435, 12814641, 15599942].